Pathway figure: Proposed mode of M reg action
Paper: Alternative approaches to myeloid suppressor cell therapy in transplantation: comparing regulatory macrophages to tolerogenic DCs and MDSCs. Paloma Riquelme, et al. Transplant Res. 2012;1:17-17. PMC3561050, F2

Caption: Proposed mode of M reg action. (1) When administered prior to transplantation, donor M regs migrate to spleen, where they present donor antigen through the direct pathway to alloreactive T cells and either delete or anergise them, or induce expansion of regulatory T cells. Human M regs have been shown to delete activated T cells through a contact-dependent mechanism and to suppress T cell proliferation through IDO; however, other suppressor mechanisms may also contribute to M reg function, such as IL-10 and TGF-β secretion, or iNOS activity. (2) It is likely that M regs serve as a source of donor alloantigen, which is captured and presented by immature recipient DCs to alloreactive T cells via the indirect and semi-direct pathways of alloantigen recognition. In consequence, responding T cells may be deleted or anergised, and antigen-specific T regs may be induced. (3) Through these mechanisms, the recipient T cell pool is enriched for T regs and depleted of donor-reactive T cells. (4) After transplantation, recipient T regs could induce tolerogenic DCs in secondary lymphoid organs. (5) Recipient tolerogenic DCs could then suppress activation of T cells. (6) In consequence, an immunological environment conducive to allograft acceptance is established.
